Reaction: H2O + 4-Methylumbelliferyl-beta-N-acetylglucosaminide <-> 4-Methylumbelliferone + N-Acetyl-beta-D-glucosamine (SABIO-RK)
MetaNetX Reaction: MNXR133540

Bacillus subtilis: beta-N-acetylhexosaminidase (EC 3.2.1.52). Source: Structural and kinetic analysis of Bacillus subtilis N-acetylglucosaminidase reveals a unique Asp-His dyad mechanism (PMID 20826810).
  4-Methylumbelliferyl-beta-N-acetylglucosaminide + H2O => 4-Methylumbelliferone + N-Acetyl-beta-D-glucosamine; rate law Michaelis-Menten; recombinant; pH 5.8, 37 °C; kcat/Km(4-Methylumbelliferyl-beta-N-acetylglucosaminide) 5.858e+04 M^-1 s^-1, concentration(unknown compound) 5e-05 mg/ml, Km(4-Methylumbelliferyl-beta-N-acetylglucosaminide) 0.0001096 ± 4.3e-06 M, kcat 6.42 ± 0.07 s^-1
  H2O + 4-Methylumbelliferyl-beta-N-acetylglucosaminide => N-Acetyl-beta-D-glucosamine + 4-Methylumbelliferone
  4-Methylumbelliferyl-beta-N-acetylglucosaminide + H2O => 4-Methylumbelliferone + N-Acetyl-beta-D-glucosamine
Clostridium paraputrificum: beta-N-acetylhexosaminidase (EC 3.2.1.52), nag (Q84IZ5). Source: Identification of a catalytic residue of Clostridium paraputrificum N-acetyl-beta-D-glucosaminidase Nag3A by site-directed mutagenesis (PMID 16717412).
  H2O + 4-Methylumbelliferyl-beta-N-acetylglucosaminide => 4-Methylumbelliferone + N-Acetyl-beta-D-glucosamine; rate law Michaelis-Menten; recombinant; pH 7, 37 °C; Vmax 0.0006883 mol s^-1 g^-1, concentration(unknown compound) 8.334e-06 katal l^-1, concentration(4-Methylumbelliferyl-beta-N-acetylglucosaminide) 1e-05 to 4e-05 M, Km(4-Methylumbelliferyl-beta-N-acetylglucosaminide) 2.03e-05 M
  H2O + 4-Methylumbelliferyl-beta-N-acetylglucosaminide => N-Acetyl-beta-D-glucosamine + 4-Methylumbelliferone
  4-Methylumbelliferyl-beta-N-acetylglucosaminide + H2O => 4-Methylumbelliferone + N-Acetyl-beta-D-glucosamine
  H2O + 4-Methylumbelliferyl-beta-N-acetylglucosaminide => 4-Methylumbelliferone + N-Acetyl-beta-D-glucosamine
  4-Methylumbelliferyl-beta-N-acetylglucosaminide + H2O => N-Acetyl-beta-D-glucosamine + 4-Methylumbelliferone
Clostridium perfringens: protein O-GlcNAcase (EC 3.2.1.169), nagJ (Q0TR53). Source: Structural insights into the mechanism and inhibition of eukaryotic O-GlcNAc hydrolysis (PMID 16541109).
  4-Methylumbelliferyl-beta-N-acetylglucosaminide + H2O => N-Acetyl-beta-D-glucosamine + 4-Methylumbelliferone; rate law Michaelis-Menten; recombinant; pH 5.5, 20 °C; kcat/Km(4-Methylumbelliferyl-beta-N-acetylglucosaminide) 3.6e+06 M^-1 s^-1, kcat 10.5 ± 0.2 s^-1, concentration(4-Methylumbelliferyl-beta-N-acetylglucosaminide) 1.5e-06 to 2.5e-05 M, Km(4-Methylumbelliferyl-beta-N-acetylglucosaminide) 2.9e-06 ± 2e-07 M, concentration(unknown compound) 2e-10 M
  H2O + 4-Methylumbelliferyl-beta-N-acetylglucosaminide => N-Acetyl-beta-D-glucosamine + 4-Methylumbelliferone
  4-Methylumbelliferyl-beta-N-acetylglucosaminide + H2O => 4-Methylumbelliferone + N-Acetyl-beta-D-glucosamine
  4-Methylumbelliferyl-beta-N-acetylglucosaminide + H2O => N-Acetyl-beta-D-glucosamine + 4-Methylumbelliferone
  H2O + 4-Methylumbelliferyl-beta-N-acetylglucosaminide => 4-Methylumbelliferone + N-Acetyl-beta-D-glucosamine
  4-Methylumbelliferyl-beta-N-acetylglucosaminide + H2O => N-Acetyl-beta-D-glucosamine + 4-Methylumbelliferone; inhibited by PUGNAc
  4-Methylumbelliferyl-beta-N-acetylglucosaminide + H2O => 4-Methylumbelliferone + N-Acetyl-beta-D-glucosamine; inhibited by PUGNAc
  4-Methylumbelliferyl-beta-N-acetylglucosaminide + H2O => N-Acetyl-beta-D-glucosamine + 4-Methylumbelliferone; inhibited by PUGNAc; rate law Competitive inhibition; recombinant; pH 5.5, 20 °C; Km(4-Methylumbelliferyl-beta-N-acetylglucosaminide) 2.6e-06 M, concentration(unknown compound) 2e-10 M, concentration(4-Methylumbelliferyl-beta-N-acetylglucosaminide) 1.5e-06 to 2.5e-05 M, Ki(PUGNAc) 5.4e-09 M, concentration(PUGNAc) 0 to 4.5e-08 M, kcat 8 s^-1
  4-Methylumbelliferyl-beta-N-acetylglucosaminide + H2O => 4-Methylumbelliferone + N-Acetyl-beta-D-glucosamine; inhibited by Streptozocin
  H2O + 4-Methylumbelliferyl-beta-N-acetylglucosaminide => N-Acetyl-beta-D-glucosamine + 4-Methylumbelliferone; inhibited by Ala-Cys-(S-GlcNAc)-Ala
Homo sapiens: beta-N-acetylhexosaminidase (EC 3.2.1.52).
  H2O + 4-Methylumbelliferyl-beta-N-acetylglucosaminide => 4-Methylumbelliferone + N-Acetyl-beta-D-glucosamine; pH 4.4, 37 °C; Km(4-Methylumbelliferyl-beta-N-acetylglucosaminide) 0.001 M, concentration(4-Methylumbelliferyl-beta-N-acetylglucosaminide) 0 to 0.005 M, Vmax 0.04389 mol s^-1 g^-1
  4-Methylumbelliferyl-beta-N-acetylglucosaminide + H2O => N-Acetyl-beta-D-glucosamine + 4-Methylumbelliferone; rate law Michaelis-Menten; pH 3.8, 37 °C; Km(4-Methylumbelliferyl-beta-N-acetylglucosaminide) 0.00057 M
  H2O + 4-Methylumbelliferyl-beta-N-acetylglucosaminide => N-Acetyl-beta-D-glucosamine + 4-Methylumbelliferone; rate law Michaelis-Menten; pH 3.8, 37 °C; Km(4-Methylumbelliferyl-beta-N-acetylglucosaminide) 0.00083 M
  H2O + 4-Methylumbelliferyl-beta-N-acetylglucosaminide => 4-Methylumbelliferone + N-Acetyl-beta-D-glucosamine; rate law Michaelis-Menten; pH 3.8, 37 °C; Km(4-Methylumbelliferyl-beta-N-acetylglucosaminide) 0.00125 M
Homo sapiens: beta-N-acetylhexosaminidase (EC 3.2.1.52). Source: Biochemical and immunochemical characterization of hexosaminidase P (PMID 77676).
  4-Methylumbelliferyl-beta-N-acetylglucosaminide + H2O => 4-Methylumbelliferone + N-Acetyl-beta-D-glucosamine; tissue blood serum; pH 4.4, 37 °C; Km(4-Methylumbelliferyl-beta-N-acetylglucosaminide) 0.0006 M, concentration(4-Methylumbelliferyl-beta-N-acetylglucosaminide) 0.067 mg/ml
Homo sapiens: beta-N-acetylhexosaminidase (EC 3.2.1.52), HEXA (P06865). Source: Purification and some properties of liver and brain beta-N-acetyl-hexosaminidase  S (PMID 758959).
  4-Methylumbelliferyl-beta-N-acetylglucosaminide + H2O => 4-Methylumbelliferone + N-Acetyl-beta-D-glucosamine; tissue liver; rate law Michaelis-Menten; pH 4.4, 37 °C; Km(4-Methylumbelliferyl-beta-N-acetylglucosaminide) 0.0008 to 0.0009 M, Vmax 1.38e-05 mol s^-1 g^-1
  H2O + 4-Methylumbelliferyl-beta-N-acetylglucosaminide => N-Acetyl-beta-D-glucosamine + 4-Methylumbelliferone; tissue brain; rate law Michaelis-Menten; pH 4.4, 37 °C; Km(4-Methylumbelliferyl-beta-N-acetylglucosaminide) 0.0008 to 0.0009 M, Vmax 3.783e-06 mol s^-1 g^-1
Homo sapiens: beta-N-acetylhexosaminidase (EC 3.2.1.52), HEXA (P06865), HEXB (P07686). Source: Studies on the substrate specificity of hexosaminidase A and B from liver (PMID 4346630).
  4-Methylumbelliferyl-beta-N-acetylglucosaminide + H2O => N-Acetyl-beta-D-glucosamine + 4-Methylumbelliferone; tissue liver; rate law Michaelis-Menten; pH 3.8, 37 °C; Km(4-Methylumbelliferyl-beta-N-acetylglucosaminide) 0.00083 M
Homo sapiens: beta-N-acetylhexosaminidase (EC 3.2.1.52), HEXA (P06865), HEXB (P07686). Source: Isolation and relationship of human hexosaminidases (PMID 4364658).
  H2O + 4-Methylumbelliferyl-beta-N-acetylglucosaminide => N-Acetyl-beta-D-glucosamine + 4-Methylumbelliferone; tissue placenta; pH 4.4, 37 °C; concentration(4-Methylumbelliferyl-beta-N-acetylglucosaminide) 0 to 0.005 M, Vmax 0.04806 mol s^-1 g^-1, Km(4-Methylumbelliferyl-beta-N-acetylglucosaminide) 0.0011 M
Homo sapiens: beta-N-acetylhexosaminidase (EC 3.2.1.52), HEXA (P06865), HEXB (P07686). Source: N-Acetyl-beta-glucosaminidases in human spleen (PMID 5650361).
  H2O + 4-Methylumbelliferyl-beta-N-acetylglucosaminide => N-Acetyl-beta-D-glucosamine + 4-Methylumbelliferone; tissue spleen; rate law Michaelis-Menten; pH 5, 37 °C; concentration(4-Methylumbelliferyl-beta-N-acetylglucosaminide) 0 to 0.000264 M, Km(4-Methylumbelliferyl-beta-N-acetylglucosaminide) 0.00067 M
Homo sapiens: beta-N-acetylhexosaminidase (EC 3.2.1.52), HEXA (P06865), HEXB (P07686), HEXB (P07686). Source: Studies on human beta-D-N-acetylhexosaminidases. II. Kinetic and structural properties (PMID 4818822).
  H2O + 4-Methylumbelliferyl-beta-N-acetylglucosaminide => N-Acetyl-beta-D-glucosamine + 4-Methylumbelliferone; tissue placenta; recombinant; pH 4.4, 37 °C; Km(4-Methylumbelliferyl-beta-N-acetylglucosaminide) 0.0005 M
Homo sapiens: beta-N-acetylhexosaminidase (EC 3.2.1.52), HEXB (P07686). Source: Studies on human beta-D-N-acetylhexosaminidases. II. Kinetic and structural properties (PMID 4818822).
  4-Methylumbelliferyl-beta-N-acetylglucosaminide + H2O => N-Acetyl-beta-D-glucosamine + 4-Methylumbelliferone; tissue placenta; recombinant; pH 4.4, 37 °C; Km(4-Methylumbelliferyl-beta-N-acetylglucosaminide) 0.0005 M
Homo sapiens: beta-N-acetylhexosaminidase (EC 3.2.1.52), HEXB (P07686). Source: N-Acetyl-beta-glucosaminidases in human spleen (PMID 5650361).
  H2O + 4-Methylumbelliferyl-beta-N-acetylglucosaminide => 4-Methylumbelliferone + N-Acetyl-beta-D-glucosamine; tissue spleen; rate law Michaelis-Menten; pH 5, 37 °C; Km(4-Methylumbelliferyl-beta-N-acetylglucosaminide) 0.00067 M, concentration(4-Methylumbelliferyl-beta-N-acetylglucosaminide) 0 to 0.000264 M
Mycobacterium tuberculosis: beta-N-acetylhexosaminidase (EC 3.2.1.52), lpqI (L7N6B0). Source: The hydrolase LpqI primes mycobacterial peptidoglycan recycling (PMID 31201321).
  H2O + 4-Methylumbelliferyl-beta-N-acetylglucosaminide => 4-Methylumbelliferone + N-Acetyl-beta-D-glucosamine
Streptococcus pyogenes: mannosyl-glycoprotein endo-beta-N-acetylglucosaminidase (EC 3.2.1.96). Source: Functional analysis of a group A streptococcal glycoside hydrolase Spy1600 from family 84 reveals it is a beta-N-acetylglucosaminidase and not a hyaluronidase (PMID 16822234).
  4-Methylumbelliferyl-beta-N-acetylglucosaminide + H2O => 4-Methylumbelliferone + N-Acetyl-beta-D-glucosamine; rate law Michaelis-Menten; recombinant; pH 7.6, 37 °C; Vmax 0.0004797 ± 4.5e-05 mol s^-1 g^-1, Km(4-Methylumbelliferyl-beta-N-acetylglucosaminide) 0.00358 ± 0.00034 M, Vmax/Km(4-Methylumbelliferyl-beta-N-acetylglucosaminide) 0.134 l g^-1 s^-1, concentration(4-Methylumbelliferyl-beta-N-acetylglucosaminide) 0.0005 to 0.007 M, concentration(unknown compound) 0.0025 mg/ml
  H2O + 4-Methylumbelliferyl-beta-N-acetylglucosaminide => 4-Methylumbelliferone + N-Acetyl-beta-D-glucosamine; inhibited by 1,2-Dideoxy-2'-methyl-alpha-D-glucopyranoso-[2,1-d]-delta2'-thiazoline; rate law Competitive inhibition; recombinant; pH 7.6, 37 °C; Ki(1,2-Dideoxy-2'-methyl-alpha-D-glucopyranoso-[2,1-d]-delta2'-thiazoline) 5.82e-06 ± 1e-08 M, concentration(unknown compound) 0.0025 mg/ml, concentration(1,2-Dideoxy-2'-methyl-alpha-D-glucopyranoso-[2,1-d]-delta2'-thiazoline) 0 to 3.3e-05 M, concentration(4-Methylumbelliferyl-beta-N-acetylglucosaminide) 0.0003 to 0.01 M
Streptomyces plicatus: beta-N-acetylhexosaminidase (EC 3.2.1.52). Source: Structural and functional characterization of Streptomyces plicatus beta-N-acetylhexosaminidase by comparative molecular modeling and site-directed mutagenesis (PMID 9677388).
  H2O + 4-Methylumbelliferyl-beta-N-acetylglucosaminide => N-Acetyl-beta-D-glucosamine + 4-Methylumbelliferone; recombinant; pH 3, 25 °C; Km(4-Methylumbelliferyl-beta-N-acetylglucosaminide) 0.00014 ± 1e-05 M, concentration(4-Methylumbelliferyl-beta-N-acetylglucosaminide) 3.3e-05 to 0.005 M, Vmax 0.0008867 ± 3.5e-05 mol s^-1 g^-1, concentration(unknown compound) 3.3e-05 to 0.0025 mg/ml
  H2O + 4-Methylumbelliferyl-beta-N-acetylglucosaminide => N-Acetyl-beta-D-glucosamine + 4-Methylumbelliferone
  4-Methylumbelliferyl-beta-N-acetylglucosaminide + H2O => N-Acetyl-beta-D-glucosamine + 4-Methylumbelliferone